Pathway: chlorophyll biosynthesis (light-independent)
Organism: Gloeobacter violaceus (strain ATCC 29082 / PCC 7421)

Class: Porphyrin-containing compound metabolism

Member: Magnesium-protoporphyrin IX monomethyl ester [oxidative] cyclase, gene acsF (gll3625), UniProt Q7NFA1, EC 1.14.13.81
  Mg-protoporphyrin IX 13-monomethyl ester + 3 NADPH + 3 O2 + 2 H(+) = 3,8-divinyl protochlorophyllide a + 3 NADP(+) + 5 H2O [RHEA:33235]
  Cofactors: Fe cation
  Evidence for the pathway: by sequence model
Member: Light-independent protochlorophyllide reductase subunit B, gene chlB (glr0215), UniProt Q7NP43, EC 1.3.7.7
  chlorophyllide a + oxidized 2[4Fe-4S]-[ferredoxin] + 2 ADP + 2 phosphate = protochlorophyllide a + reduced 2[4Fe-4S]-[ferredoxin] + 2 ATP + 2 H2O [RHEA:28202]
  Cofactors: [4Fe-4S] cluster
  Evidence for the pathway: by sequence model
Member: Light-independent protochlorophyllide reductase iron-sulfur ATP-binding protein, gene chlL (gll2370), UniProt Q7NI14, EC 1.3.7.7
  chlorophyllide a + oxidized 2[4Fe-4S]-[ferredoxin] + 2 ADP + 2 phosphate = protochlorophyllide a + reduced 2[4Fe-4S]-[ferredoxin] + 2 ATP + 2 H2O [RHEA:28202]
  Cofactors: [4Fe-4S] cluster
  Function: Component of the dark-operative protochlorophyllide reductase (DPOR) that uses Mg-ATP and reduced ferredoxin to reduce ring D of protochlorophyllide (Pchlide) to form chlorophyllide a (Chlide). This reaction is light-independent. The L component serves as a unique electron donor to the NB-component of the complex, and binds Mg-ATP.
  Evidence for the pathway: by sequence model
Member: Light-independent protochlorophyllide reductase subunit N, gene chlN (gll2369), UniProt Q7NI15, EC 1.3.7.7
  chlorophyllide a + oxidized 2[4Fe-4S]-[ferredoxin] + 2 ADP + 2 phosphate = protochlorophyllide a + reduced 2[4Fe-4S]-[ferredoxin] + 2 ATP + 2 H2O [RHEA:28202]
  Cofactors: [4Fe-4S] cluster
  Function: Component of the dark-operative protochlorophyllide reductase (DPOR) that uses Mg-ATP and reduced ferredoxin to reduce ring D of protochlorophyllide (Pchlide) to form chlorophyllide a (Chlide). This reaction is light-independent. The NB-protein (ChlN-ChlB) is the catalytic component of the complex.
  Evidence for the pathway: by sequence model
